Organism: Lacticaseibacillus casei (Lactobacillus casei)

Sub-pathway: (S)-lactate from pyruvate
Step 1 of 1: L-lactate dehydrogenase, gene ldh, UniProt P00343, EC 1.1.1.27
  (S)-lactate + NAD(+) = pyruvate + NADH + H(+) [RHEA:23444] PMID:14601, PMID:7766183, PMID:19787773
  Regulation: Allosterically activated by fructose 1,6-bisphosphate (FBP) alone under acidic conditions, while it requires additional activation factors such as divalent cations (Mn(2+)) under neutral conditions (PubMed:14601, PubMed:7766183). Under acidic conditions, Mn(2+) is an inhibitor in the absence of fructose 1,6-bisphosphate (FBP) (PubMed:14601, PubMed:7766183). In case of L.casei, L-LDH binds four fructose 1,6-bisphosphate (FBP) molecules per tetramer, while usual allosteric L-LDH binds only two fructose 1,6-bisphosphate (FBP) molecules per tetramer (PubMed:14601, PubMed:7766183).
  Location: Cytoplasm
  Function: Catalyzes the conversion of lactate to pyruvate.
  Evidence for the pathway: by sequence model

Pathway: pyruvate fermentation to lactate (fermentation) in Lacticaseibacillus casei (Lactobacillus casei).
